Kinetic measurements of one enzymatic reaction
Arabidopsis thaliana: gibberellin 3beta-dioxygenase (EC 1.14.11.15), GA3OX1 (Q39103). Source: 16,17-dihydro gibberellin A5 competitively inhibits a recombinant Arabidopsis GA 3beta-hydroxylase encoded by the GA4 gene (PMID 15181202).
  forward direction; cofactor Fe2+, L-Ascorbate; rate law Michaelis-Menten; recombinant; pH 7.5, 20 °C; concentration(L-Ascorbate) 0.005 M, concentration(2-Oxoglutarate) 0.005 M, concentration(unknown compound) 0.0001 mg/ml, Km(Gibberellin A9) 1.25e-06 M, concentration(Fe2+) 0.0001 M, concentration(Gibberellin A9) 0 to 1e-05 M, Vmax 1.333e-05 mol s^-1 g^-1
Arabidopsis thaliana: gibberellin 3beta-dioxygenase (EC 1.14.11.15), GA3OX2 (Q9ZT84). Source: Phytochrome regulation and differential expression of gibberellin 3beta-hydroxylase genes in germinating Arabidopsis seeds (PMID 9836749).
  forward direction; tissue seedling; cofactor L-Ascorbate, Fe2+; rate law Michaelis-Menten; recombinant; pH 7.5, 30 °C; Km(Gibberellin A9) 1e-06 M, concentration(2-Oxoglutarate) 0.004 M, concentration(Gibberellin A9) 4e-07 to 9.1e-06 M, concentration(Fe2+) 0.0005 M, concentration(L-Ascorbate) 0.005 M
Pisum sativum: gibberellin 3beta-dioxygenase (EC 1.14.11.15), LE (O24648). Source: Mendel's dwarfing gene: cDNAs from the Le alleles and function of the expressed proteins (PMID 9238076).
  forward direction; cofactor L-Ascorbate, Fe2+; rate law Michaelis-Menten; recombinant; pH 7.5, 30 °C; concentration(2-Oxoglutarate) 0.004 M, concentration(unknown compound) 0.19 mg/ml, Km(Gibberellin A9) 1.5e-06 M, Vmax 4.833e-09 mol s^-1 g^-1, concentration(L-Ascorbate) 0.004 M, concentration(Gibberellin A9) 5e-07 to 8e-06 M, concentration(Fe2+) 0.0005 M
  forward direction; cofactor L-Ascorbate, Fe2+
Triticum aestivum: gibberellin 3beta-dioxygenase (EC 1.14.11.15), GA3ox2-1 (Q3I411). Source: Function and transcript analysis of gibberellin-biosynthetic enzymes in wheat (PMID 16160850).
  forward direction; rate law Michaelis-Menten; recombinant; pH 7.5; Km(Gibberellin A9) 1e-06 M, Vmax 3.383e-07 M s^-1

Reaction: O2 + 2-Oxoglutarate + Gibberellin A9 <-> CO2 + Succinate + Gibberellin A4 (SABIO-RK)